TAF6 (SGD:S000003080)
GO-CAM causal activity model. Organism: Saccharomyces cerevisiae S288C.

Annotated activities:
- TAF6 has RNA polymerase II-specific DNA-binding transcription factor binding [PMID 12501245]
- TAF6 has RNA polymerase II-specific DNA-binding transcription factor binding; input GAL4 [PMID 12501245]
- TAF6 has chromatin binding [PMID 10817999]
- TAF6 has molecular adaptor activity [PMID 9844639]
- TAF6 acts in positive regulation of DNA-templated transcription initiation [PMID 29485702]
- TAF6 acts in transcription by RNA polymerase II [PMID 15448131]
- TAF6 acts in RNA polymerase II preinitiation complex assembly [PMID 12840001]
- TAF6 acts in chromatin organization [PMID 9674426]
Other statements:
- TAF6 (located in cytosol) [PMID 22932476]
- TAF6 (located in nucleus) [PMID 22932476]
- TAF6 (part of SAGA complex) [PMID 9674426]
- TAF6 (part of SLIK (SAGA-like) complex) [PMID 12446794]
- TAF6 (part of transcription factor TFIID complex) [PMID 15448131]